One subsystem of iYL1228, a genome-scale metabolic model of Klebsiella pneumoniae subsp. pneumoniae MGH 78578: 2 reactions and 7 genes.

reaction | equation | compartment | EC | gene rule | PMID
Glycerol dehydratase | Glycerol => 3-Hydroxypropanal + H2O | cytosol | 4.2.1.30 | (dhaB3 and dhaB2 and dhaB1) or (pduD and pduC and pduE) | -
1,3-propanediol dehydrogenase | 3-Hydroxypropanal + H+ + NADH => 1,3-Propanediol + NAD+ | cytosol | 1.1.1.202 | dhaT | -

Genes: dhaT, dhaB3, dhaB2, dhaB1, pduD, pduC, pduE

Subsystem: Glycerolipid Metabolism